Organism: Pseudomonas syringae pv. tomato str. DC3000
Source: RegPrecise 3
Regulator type: Transcription factor
Regulation mode: activator
Size: 3 genes in 1 operons
Method: comparative genomics reconstruction; positions are relative to the first gene's start codon

Regulated operons:
Operon gcvH-gcvP-gcvT
  Sites: GCGAAACGAAATCGTTCCAC at -256 (score 5.4); CCGTAACGATTACATTACAG at -237 (score 5.4); CCGTAGCGATTTCGCTACAG at -156 (score 5.8)
  gcvH (PSPTO1277): Glycine cleavage system H protein
  gcvP (PSPTO1276): Glycine dehydrogenase [decarboxylating] (glycine cleavage system P protein) (EC 1.4.4.2)
  gcvT (PSPTO1275): Aminomethyltransferase (glycine cleavage system T protein) (EC 2.1.2.10)

Regulon: GcvR regulon
Biological process: Glycine metabolism
Effector: Glycine
Regulator family: TyrR
Regulator locus tag: PSPTO1280
Regulog: GcvR - Pseudomonadales
